Organisms with evidence: Azospirillum brasilense, Saccharolobus solfataricus, Saccharolobus solfataricus P2
Source: MetaCyc
The source copy stores no step order; order and directions below are inferred from shared metabolites.

Steps:
1. α-L-arabinopyranose + NAD(P)+ => L-arabinono-1,4-lactone + NAD(P)H + H+ (EC 1.1.1.376)
   enzyme: L-arabinose dehydrogenase [Azospirillum brasilense], encoded by araA
   enzyme: L-arabinose dehydrogenase [Sulfolobus solfataricus], encoded by gdh (O93715)
2. H2O + L-arabinono-1,4-lactone => H+ + L-arabinonate (EC 3.1.1.15)
   enzyme: L-arabinolactonase, gene not recorded
   enzyme: L-arabinonono-1,4-lactonase [Azospirillum brasilense], encoded by araB
3. L-arabinonate => H2O + 2-dehydro-3-deoxy-L-arabinonate (EC 4.2.1.25)
   enzyme: L-arabonate dehydratase, gene not recorded (protein L-arabonate dehydratase subunit); cofactors: Mg2+
   enzyme: L-arabinonate dehydratase [Sulfolobus solfataricus], encoded by SSO26655 (Q97VG1)
   enzyme: L-arabonate dehydratase [Azospirillum brasilense], encoded by araC
4. 2-dehydro-3-deoxy-L-arabinonate + NAD+ => 5-hydroxy-2,4-dioxopentanoate + NADH + H+ (EC 1.1.1.401)
   enzyme: 2-dehydro-3-deoxy-L-pentonate 4-dehydrogenase, gene not recorded
5. 5-hydroxy-2,4-dioxopentanoate + H2O => pyruvate + glycolate + H+ (EC 3.7.1.26)
   enzyme: 5-hydroxy-2,4-dioxopentanoate hydrolase, gene not recorded
6. L-arabinofuranose <=> L-arabinopyranose (spontaneous)

Genes (5): araA, gdh, araB, SSO26655, araC

Pathway name: L-arabinose degradation V

Identifier: PWY-8329
Pathway class: L-arabinose Degradation
Expected taxonomic range: Bacteria
Key reactions: 2-dehydro-3-deoxy-L-pentonate 4-dehydrogenase
